EC 3.1.1.3: triacylglycerol lipase (BRENDA) (part 19 of 23)
Reaction: triacylglycerol + H2O = diacylglycerol + a carboxylate

Protein in Meleagris gallopavo: turkey [Bou Ali 2011]
Substrates and products in Meleagris gallopavo: the enzyme exhibits efficient hydrolysis of oilive oil in the absence of colipase and bile salts [Bou Ali 2011]; tributyrin + H2O -> dibutyrin + butyrate (best substrate, efficient hydrolysis in the absence of colipase and bile salts) [Bou Ali 2011]
Metals and ions in Meleagris gallopavo: Ca2+ (in the absence of CaCl2, the recombinant and native enzymes retain about 10% of their activities. The maximal enzyme activity is measured at 0.5 mM CaCl2) [Bou Ali 2011]
Inhibitors (-) in Meleagris gallopavo: sodium deoxycholate (recombinant and native enzymes are partially inhibited by the sodium deoxycholate and retain respectively 30 and 25% of their activities at 8 mM) [Bou Ali 2011]
Specific activity in Meleagris gallopavo: 399 µmol/min/mg (recombinant enzyme from supernatant, using olive oil as substrate, at pH 8.5, 37°C) [Bou Ali 2011]; 5300 µmol/min/mg (recombinant enzyme after 13.28fold purification, using olive oil as substrate, at pH 8.5, 37°C) [Bou Ali 2011]; 9500 µmol/min/mg (recombinant enzyme after 13.28fold purification, using tributyrin as substrate, at pH 8.5, 37°C) [Bou Ali 2011]
Source tissue in Meleagris gallopavo: pancreas [Bou Ali 2011]
Subunits in Meleagris gallopavo: x * 50000, recombinant enzyme, SDS-PAGE [Bou Ali 2011]
Molecular weight in Meleagris gallopavo: 50000 Da (x * 50000, recombinant enzyme, SDS-PAGE) [Bou Ali 2011]
pH optimum in Meleagris gallopavo: 8.5 (recombinant enzyme) [Bou Ali 2011]
Temperature optimum in Meleagris gallopavo: 37 °C (recombinant enzyme) [Bou Ali 2011]
Temperature range in Meleagris gallopavo: 55 °C (at 55°C, the recombinant and native enzyme keep 75% and 85% of their activity respectively. Up to 55°C, the two enzymes retain only 10% of their activities) [Bou Ali 2011]
pH stability in Meleagris gallopavo: 8-9 (the recombinant and native enzymes keep 100% of their activity after 30 min incubation at pH 8.0 and 9.0. When incubated at pH 3, both enzymes retain 70% of their activities) [Bou Ali 2011]
Thermal stability in Meleagris gallopavo: 50-60 °C (the recombinant and native enzymes retain 80% and 95% of their activity, respectively, after 30 min of incubation at 50°C. At temperature over 55°C, the activity decreaseds dramatically to reach 15 to 20% for both enzymes at 60°C) [Bou Ali 2011]
Cloning in Meleagris gallopavo: expressed in Pichia pastoris strain X33 [Bou Ali 2011]
Purification in Meleagris gallopavo: ammonium sulfate precipitation, DEAE cellulose column chromatography, Sephacryl S200 gel filtration, Q-Sepharose column chromatography, and Sephadex G100 gel filtration [Bou Ali 2011]
Names used in Meleagris gallopavo: TPL [Bou Ali 2011]; triacylglycerol acylhydrolase [Bou Ali 2011]

Protein in Fusarium solani: cutinase, commercial product, 90% pure enzyme [Maruyama 2003]; studied in [Poulsen 2005]
Reaction and mechanism in Fusarium solani: triacylglycerol + H2O = diacylglycerol + a carboxylate (the catalytic triad consists of Ser, His, and Asp residues, as for serine proteases, lipase contains no lid structure) [Maruyama 2003]; triacylglycerol + H2O = diacylglycerol + a carboxylate (activity required deprotonation of the catalytic His188 residue, model of electrostatics in the active site, the active site is essentially covered with lipod surface during catalysis) [Poulsen 2005]
Substrates and products in Fusarium solani: enzyme also utilizes water-soluble substrates, enzyme does not possess protease activity and does not hydrolyze peptide bonds, no activity with N-benzoyl-L-tyrosine 4-nitroanilide [Maruyama 2003]; tributyrin + H2O -> dibutyrin + butyrate [Maruyama 2003]; triolein + H2O -> diolein + oleate [Poulsen 2005]
Specific activity in Fusarium solani: 3.2 µmol/min/mg (pH 4.0, partially purified recombinant enzyme) [Poulsen 2005]; 12.4 µmol/min/mg (pH 6.0, partially purified recombinant enzyme) [Poulsen 2005]
pH optimum in Fusarium solani: 7 (assay at) [Maruyama 2003]; 8.5 (influence of pH on catalytic mechanism, pH-activity profile, overview) [Poulsen 2005]
pH range in Fusarium solani: 4-10.5 (pH profile, the enzyme is active under acidic conditions) [Poulsen 2005]
Temperature optimum in Fusarium solani: 25 °C (assay at) [Maruyama 2003, Poulsen 2005]
Cloning in Fusarium solani: expression of cutinase in Escherichia coli strain BL21(DE3) periplasmic space [Poulsen 2005]
Purification in Fusarium solani: recombinant cutinase partially from Escherichia coli strain BL21(DE3) periplasmic space by cation exchange chromatography [Poulsen 2005]
Names used in Fusarium solani: cutinase [Maruyama 2003]; lipase [Poulsen 2005]; pisi cutinase [Poulsen 2005]; triglyceride lipase [Poulsen 2005]

Protein in Lymantria dispar: gypsy moth [Mrdakovic 2008]
Substrates and products in Lymantria dispar: 4-nitrophenyl caprate + H2O -> 4-nitrophenol + caprate [Mrdakovic 2008]; 4-nitrophenyl caprylate + H2O -> 4-nitrophenol + caprylate (best substrate) [Mrdakovic 2008]; 4-nitrophenyl laurate + H2O -> 4-nitrophenol + laurate [Mrdakovic 2008]; enzymatic activity chain fatty acid esters longer than C12 is below 10% of maximum activity [Mrdakovic 2008]
Metals and ions in Lymantria dispar: the enzyme is Ca2+ independent [Mrdakovic 2008]
Inhibitors (-) in Lymantria dispar: Ag+ (7.57% relative activity at 1 mM) [Mrdakovic 2008]; Cu2+ (78.41% relative activity at 1 mM) [Mrdakovic 2008]; Fe2+ (25.54% relative activity at 1 mM) [Mrdakovic 2008]; Fe3+ (58.56% relative activity at 1 mM) [Mrdakovic 2008]; not significantly affected by Na+, K+, Mg2+, Mn2+, Cd2+, Ca2+, and EDTA [Mrdakovic 2008]; Pb2+ (6.22% relative activity at 1 mM) [Mrdakovic 2008]; phenylmethylsulfonyl fluoride (9.1% relative activity at 1 mM) [Mrdakovic 2008]
KM in Lymantria dispar: 0.31 mM for 4-nitrophenyl caprylate (in Tris-HCl buffer (50 mM, pH 8.2), at 37°C) [Mrdakovic 2008]
Source tissue in Lymantria dispar: midgut (larval midgut) [Mrdakovic 2008]
pH optimum in Lymantria dispar: 8.2 [Mrdakovic 2008]
pH stability in Lymantria dispar: 5-8.2 (decreased activity is detected after preincubation in buffers of pH below 7.0 and above 8.2, at pH lower than 6.5 the enzyme is almost inactive, complete loss of activity at pH below 5.0) [Mrdakovic 2008]
Thermal stability in Lymantria dispar: 20-77 °C (approximately 10% loss in activity occurrs when the enzyme is kept at 20°C for 1 h, 40% loss of activity at 40°C, the enzyme is almost inactive after preincubation at 70°C, the enzyme is unstable at room temperature) [Mrdakovic 2008]
Names used in Lymantria dispar: triacylglycerol hydrolase [Mrdakovic 2008]

Protein in Triticum aestivum: studied in [Kapranchikov 2004, Xia 2009]
Substrates and products in Triticum aestivum: olive oil + H2O -> ? (purified emulsion) [Kapranchikov 2004]; (RS)-1-phenylethanol + vinyl acetate -> (S)-1-phenylethyl acetate + acetaldehyde + (R)-1-phenylethanol [Xia 2009]; 1-phenylethanol + vinyl butanoate -> ? [Xia 2009]; 1-phenylethanol + vinyl caproate -> ? [Xia 2009]; 1-phenylethanol + vinyl octanoate -> ? [Xia 2009]
Activators (+) in Triticum aestivum: effect of buffer conditions on the enzyme activity [Kapranchikov 2004]
Inhibitors (-) in Triticum aestivum: effect of buffer conditions on the enzyme activity [Kapranchikov 2004]; tannin (70% reduction in activity at 10%) [Kapranchikov 2004]
Specific activity in Triticum aestivum: 0.62 µmol/min/mg (purified enzyme) [Kapranchikov 2004]
Source tissue in Triticum aestivum: germ [Kapranchikov 2004, Xia 2009]
Molecular weight in Triticum aestivum: 143000 Da (gel filtration) [Kapranchikov 2004]
pH optimum in Triticum aestivum: 8 [Kapranchikov 2004]
Temperature optimum in Triticum aestivum: 37 °C [Kapranchikov 2004]; 40 °C [Xia 2009]
Thermal stability in Triticum aestivum: 60-90 °C (1 h, pH 8.0, 20% remaining activity) [Kapranchikov 2004]
Purification in Triticum aestivum: 61.1fold, to homogeneity [Kapranchikov 2004]
Names used in Triticum aestivum: lipase [Kapranchikov 2004, Xia 2009]

Protein in Penicillium roqueforti: studied in [Sharma 2001, Utsugi 2009]
Substrates and products in Penicillium roqueforti: highly specific for short-chain fatty acids esters [Sharma 2001]; tributyrin + H2O -> dibutyrin + butyrate [Sharma 2001]; high linoleic sunflower oil + H2O -> ? [Utsugi 2009]; high oleic sunflower oil + H2O -> ? [Utsugi 2009]
Inhibitors (-) in Penicillium roqueforti: Ag+ [Sharma 2001]; Fe2+ [Sharma 2001]; Hg2+ [Sharma 2001]; isopropyl fluorophosphate [Sharma 2001]; no inhibition by Ca2+, Mg2+, Mn2+, Na+, K+, Cu2+, EDTA, p-chloromercuribenzoate, and iodoacetate [Sharma 2001]
Subunits in Penicillium roqueforti: x * 25000, SDS-PAGE [Sharma 2001]
Molecular weight in Penicillium roqueforti: 25000 Da (x * 25000, SDS-PAGE) [Sharma 2001]
pH optimum in Penicillium roqueforti: 7 [Utsugi 2009]
Temperature optimum in Penicillium roqueforti: 40 °C [Utsugi 2009]
Purification in Penicillium roqueforti: to homogeneity [Sharma 2001]
Application in Penicillium roqueforti: synthesis (synthesis of enantiopure compounds by chemo-, regio-, and stereoselective transformations, catalysation of hydrolysis of water-immiscible triglycerides at water-liquid interface, transesterifications) [Sharma 2001]
Names used in Penicillium roqueforti: lipase [Sharma 2001]; lipase R [Utsugi 2009]

Protein in Pseudomonas alcaligenes: studied in [Jไger 1995]; strain M1, strain F-111 [Sharma 2001]
Substrates and products in Pseudomonas alcaligenes: 1,2-dilauryl-rac-glycero-3-glutaric acid resorufinester + H2O -> ? [Jไger 1995]; 4-nitrophenyl palmitate + H2O -> 4-nitrophenol + palmitate [Jไger 1995]; substrate specificity of the extracellular enzyme [Jไger 1995]; triolein + H2O -> diolein + oleate [Jไger 1995]; tributyrin + H2O -> dibutyrin + butyrate [Sharma 2001]
Activators (+) in Pseudomonas alcaligenes: the lipase of strain F-111 is unaffected by various detergents [Sharma 2001]
Inhibitors (-) in Pseudomonas alcaligenes: the lipase of strain F-111 is unaffected by various detergents [Sharma 2001]
Localisation in Pseudomonas alcaligenes: extracellular [Jไger 1995]; extracellular (strain F-111) [Sharma 2001]
Source tissue in Pseudomonas alcaligenes: cell culture (batch or fed-batch culture in a medium containing citric acid and soybean oil as substrates) [Sharma 2001]
Subunits in Pseudomonas alcaligenes: x * 30000, SDS-PAGE [Jไger 1995]
Molecular weight in Pseudomonas alcaligenes: 30000 Da (x * 30000, SDS-PAGE) [Jไger 1995]
Cloning in Pseudomonas alcaligenes: strain M1, DNA sequencing and analysis, for functional expression in Escherichia coli the coexpression of a lipase-specific foldase, encoded by lipH, is required to ensure the correct folding and secretion of the recombinant enzyme through the host membrane [Sharma 2001]
Application in Pseudomonas alcaligenes: detergent (strain M1, enzyme is used for removal of fatty stains under conditions of a modern machine wash and in alkaline environment) [Sharma 2001]
Names used in Pseudomonas alcaligenes: lipase [Jไger 1995, Sharma 2001]

Protein in Bacillus pumilus: Ca2+-independent lipase [Kim 2002]
Substrates and products in Bacillus pumilus: 4-nitrophenyl butyrate + H2O -> 4-nitrophenol + butyrate (the enzyme shows a typical interfacial activation mechanism towards the substrate) [Kim 2002]; an emulsion containing olive oil and gum arabic is used as substrate, enzyme shows a preference for short-chain triacylglycerides [Kim 2002]; tributyrin + H2O -> dibutyrin + butyrate [Kim 2002]; triolein + H2O -> diolein + oleate (low activity) [Kim 2002]; tripropionin + H2O -> dipropionin + propionate (the enzyme shows a typical interfacial activation mechanism towarsd the substrate) [Kim 2002]
Metals and ions in Bacillus pumilus: Ca2+ (enzyme shows Ca2+-independent thermostability and catalytic activity, enzyme contains no Ca2+-binding motif around the catalytic His156 residue) [Kim 2002]
Specific activity in Bacillus pumilus: 138 µmol/min/mg (purified enzyme, substrate is olive oil emulsion) [Kim 2002]
Localisation in Bacillus pumilus: extracellular (secretion to the culture medium) [Kim 2002]
pH optimum in Bacillus pumilus: 8.5 [Kim 2002]
Temperature optimum in Bacillus pumilus: 35 °C [Kim 2002]
Thermal stability in Bacillus pumilus: 40 °C (stable up to, in presence or absence of 10 mM Ca2+) [Kim 2002]; 45 °C (rapid decrease in activity) [Kim 2002]
Cloning in Bacillus pumilus: DNA sequence determination and analysis, expression in Escherichia coli XL1-Blue and in Bacillus subtilis DB104 [Kim 2002]
Purification in Bacillus pumilus: recombinant enzyme from Bacillus subtilis culture supernatant, 4.3fold, purification of the wild-type Bacillus pumilus strain is not possible due to the low expression level [Kim 2002]
Names used in Bacillus pumilus: lipase B26 [Kim 2002]; the enzyme belongs to the lipase family I.4 [Kim 2002]

Protein in Aspergillus oryzae: 2 enzyme forms L1, L2, and L3 [Sharma 2001]; gene tglA, wild-type strain niaD300 [Kaieda 2004]
Reaction and mechanism in Aspergillus oryzae: triacylglycerol + H2O = diacylglycerol + a carboxylate (enzyme form L3: catalytic triad is formed by conserved Ser, His and Asp residues) [Sharma 2001]
Natural substrates and products in Aspergillus oryzae: (RS)-1-phenylethanol + vinyl acetate => (R)-1-phenylethyl acetate + acetaldehyde + (S)-1-phenylethanol (enantioselective esterification in vivo) [Kaieda 2004]
Substrates and products in Aspergillus oryzae: tributyrin + H2O -> dibutyrin + butyrate [Sharma 2001]; triolein + H2O -> diolein + oleate (preferred substrate of enzyme form L1) [Sharma 2001]; (RS)-1-phenylethanol + vinyl acetate => (R)-1-phenylethyl acetate + acetaldehyde + (S)-1-phenylethanol (enantioselective esterification) [Kaieda 2004]
Localisation in Aspergillus oryzae: extracellular (L1, L2, and L3) [Sharma 2001]
Variants in Aspergillus oryzae: construction of an overexpressing Aspergillus oryzae strain immobilized on supporting particles for enantioselective transesterification reaction [Kaieda 2004]
Subunits in Aspergillus oryzae: monomer (1 * 24000, enzyme form L1) [Sharma 2001]
Molecular weight in Aspergillus oryzae: 24000 Da (enzyme form L1) [Sharma 2001]
Cloning in Aspergillus oryzae: gene tglA, enzyme form L3, DNA and amino acid sequence determination and analysis, functional expressionin Escherichia coli, Aspergillus oryzae is used as a host for expression of Thermomyces lanuginosus [Sharma 2001]; gene tglA, subcloning in Escherichia coli, transformation of Aspergillus oryzae strain niaD300 protoplasts and overexpression of enzyme with and without secretion signal peptide [Kaieda 2004]
Purification in Aspergillus oryzae: enzyme form L1, to homogeneity [Sharma 2001]
Application in Aspergillus oryzae: synthesis (synthesis of enantiopure compounds by chemo-, regio-, and stereoselective transformations, catalysation of hydrolysis of water-immiscible triglycerides at water-liquid interface, transesterifications) [Sharma 2001]; synthesis (construction of an overexpressing Aspergillus oryzae strain immobilized on supporting particles for enantioselective transesterification reaction) [Kaieda 2004]
Names used in Aspergillus oryzae: lipase [Sharma 2001]

Protein in Struthio camelus: ostrich [Ben Bacha 2005]
Substrates and products in Struthio camelus: liprocil + H2O -> ? [Ben Bacha 2005]; the pancreatic enzyme shows a wide substrate spectrum but prefers triacylglyceride substrates with short fatty acid chains [Ben Bacha 2005]; tributyrin + H2O -> dibutyrin + butyrate (preferred substrate) [Ben Bacha 2005]; tripropionin + H2O -> dipropionin + propanoate [Ben Bacha 2005]
Metals and ions in Struthio camelus: the enzyme possesses two free SH groups [Ben Bacha 2005]
Specific activity in Struthio camelus: 6000 µmol/min/mg (purified enzyme, titrimetric assay method, substrate tributyrin) [Ben Bacha 2005]
Source tissue in Struthio camelus: pancreas [Ben Bacha 2005]
Post-translational modification in Struthio camelus: no glycoprotein [Ben Bacha 2005]
Subunits in Struthio camelus: monomer (1 * 45000, SDS-PAGE) [Ben Bacha 2005]; peptide mapping [Ben Bacha 2005]
Molecular weight in Struthio camelus: 45000 Da (gel filtration) [Ben Bacha 2005]
pH optimum in Struthio camelus: 8.5 (assay at) [Ben Bacha 2005]
Temperature optimum in Struthio camelus: 37 °C (assay at) [Ben Bacha 2005]
Purification in Struthio camelus: native enzyme 13.4fold from pancreas by ammonium sulfate fractionation, two steps of gel filtration, and cation exchange chromatography [Ben Bacha 2005]
Names used in Struthio camelus: lipase [Ben Bacha 2005]; OPL [Ben Bacha 2005]

Protein in Clostridium tetanomorphum: studied in [Petersen 2006]
Substrates and products in Clostridium tetanomorphum: with p-nitrophenyl esters of different fatty acids as substrates enzyme activity is highest when the acyl chain is short e.g. C2 [Petersen 2006]; tributyrin + H2O -> dibutyrin + butyrate [Petersen 2006]; tricaprin + H2O -> dicaprin + caprate [Petersen 2006]; tricaproin + H2O -> dicaproin + caproate [Petersen 2006]; tricaprylin + H2O -> dicaprylin + caprylate [Petersen 2006]; trilaurin + H2O -> dilaurin + laurate [Petersen 2006]; triolein + H2O -> diolein + oleate [Petersen 2006]; tripalmitin + H2O -> dipalmitin + palmitate [Petersen 2006]
Activators (+) in Clostridium tetanomorphum: growth medium containing glycerol in addition to fermentable substrates, such as L-glutamate or glucose, induces the extracellular enzyme [Petersen 2006]
Specific activity in Clostridium tetanomorphum: 900 µmol/min/mg (purified extracellular lipase) [Petersen 2006]
Localisation in Clostridium tetanomorphum: extracellular [Petersen 2006]
Source tissue in Clostridium tetanomorphum: growth medium containing glycerol in addition to fermentable substrates, such as L-glutamate or glucose, induces the extracellular enzyme [Petersen 2006]
Molecular weight in Clostridium tetanomorphum: 70000 Da (native PAGE) [Petersen 2006]; 118000 Da (gel filtration and sedimentation coefficient) [Petersen 2006]
Purification in Clostridium tetanomorphum: native extracellular enzyme 27fold by ammonium sulfate fractionation and anion exchange chromatography, and ultrafiltration to homogeneity [Petersen 2006]
Names used in Clostridium tetanomorphum: extracellular lipase [Petersen 2006]

Protein in Todarodes pacificus: studied in [Park 2008]
Substrates and products in Todarodes pacificus: 2,3-dimercapto-1-propanol tributyrate + H2O -> ? [Park 2008]
Inhibitors (-) in Todarodes pacificus: Ca2+ (90% residual activity at 1 mM) [Park 2008]; Cd2+ (49.1% residual activity at 1 mM) [Park 2008]; Co2+ (36.2% residual activity at 1 mM) [Park 2008]; Cu2+ (4.4% residual activity at 1 mM) [Park 2008]; Hg2+ (activity is completely inhibited at 1 mM) [Park 2008]; Li+ (98.2% residual activity at 1 mM) [Park 2008]; Mg2+ (64.2% residual activity at 1 mM) [Park 2008]; Pb2+ (24.4% residual activity at 1 mM) [Park 2008]
Source tissue in Todarodes pacificus: liver [Park 2008]
Molecular weight in Todarodes pacificus: 27000 Da (SDS-PAGE) [Park 2008]
pH optimum in Todarodes pacificus: 8 [Park 2008]
Temperature optimum in Todarodes pacificus: 35-40 °C [Park 2008]
Thermal stability in Todarodes pacificus: 40 °C (enzyme activity maintains 100% until 40°C but decreases sharply at higher temperatures) [Park 2008]
Purification in Todarodes pacificus: DE-52 column chromatography and octyl-Sepharose column chromatography [Park 2008]
Names used in Todarodes pacificus: lipase [Park 2008]

Protein in Testudo graeca nabeulensis: studied in [Kammoun 2008]
Substrates and products in Testudo graeca nabeulensis: olive oil + H2O -> ? [Kammoun 2008]; tributyrin + H2O -> dibutyrin + butyrate [Kammoun 2008]
Inhibitors (-) in Testudo graeca nabeulensis: not affected by EDTA and Ca2+ [Kammoun 2008]; sodium deoxycholate (completely inhibited at 4 mM sodium deoxycholate) [Kammoun 2008]; sodium taurodeoxycholate (the inhibition is reversed by the addition of colipase) [Kammoun 2008]; tetrahydrolipstatine (40% residual activity in the absence of sodium deoxycholate, complete inhibition in the presence of 4 mM sodium deoxycholate) [Kammoun 2008]; Triton X-100 (the activity of the enzyme dereases rapidly with a concentration of Triton X-100 greater than 0.3 mM) [Kammoun 2008]
Source tissue in Testudo graeca nabeulensis: pancreas [Kammoun 2008]
Molecular weight in Testudo graeca nabeulensis: 45000 Da (SDS-PAGE) [Kammoun 2008]
pH optimum in Testudo graeca nabeulensis: 8.2 [Kammoun 2008]
Temperature optimum in Testudo graeca nabeulensis: 37 °C [Kammoun 2008]
pH stability in Testudo graeca nabeulensis: 7-9 (stable at pH 7-9, loses its activity at pH lower 4 after 1 h of incubation) [Kammoun 2008]
Thermal stability in Testudo graeca nabeulensis: 50 °C (the enzyme is inactivated at temperatures higher than 50°C after few min of incubation) [Kammoun 2008]
Purification in Testudo graeca nabeulensis: DEAE-cellulose column chromatography, Sephacryl S-200 gel filtration, and Mono-Q Sepharose column chromatography [Kammoun 2008]
Names used in Testudo graeca nabeulensis: glycerol ester hydrolase [Kammoun 2008]; Pancreatic lipase [Kammoun 2008]

Protein in Archaeoglobus fulgidus: AF_1763 (O28511) [Chen 2009]
Substrates and products in Archaeoglobus fulgidus: 4-nitrophenyl octanoate + H2O -> 4-nitrophenol + octanoate [Chen 2009]; 4-nitrophenyl palmitate + H2O -> 4-nitrophenol + palmitate [Chen 2009]; tricaprylin + 3 H2O -> 3 octanoate + glycerol (the apparent rate of hydrolysis correlates with the degree of micellar formation. Consistent with observations from other lipases, the lid conformation may change from the closed to the open form in the presence of lipid interface. Together with the evidence of the lid structure in in this enzyme, it is classified as a lipase rather than as a carboxylesterase) [Chen 2009]
Variants in Archaeoglobus fulgidus: deletion of the C-terminal domain reduces the optimal temperature from 90 to 80°C. The lack of the C-terminal domain also causes the protein to be less thermostable. However, the deletion also changes the optimal pH and pH stability of the recombinant enzyme. It reduces the optimal pH from 10.0 to 9.0 and causes the protein to be less pH stable. Without the C-terminal domain, the enzyme loses its function to hydrolyze long-chain ester substrates [Chen 2009]
pH optimum in Archaeoglobus fulgidus: 8.5 (assay at) [Chen 2009]; 10 (at 60°C) [Chen 2009]
pH range in Archaeoglobus fulgidus: 5-11 (pH 5.0: about 55% of maximal activity, pH 11.0: about 85% of maximal activity) [Chen 2009]
Temperature optimum in Archaeoglobus fulgidus: 60 °C (assay at) [Chen 2009]; 90 °C [Chen 2009]
Temperature range in Archaeoglobus fulgidus: 30-90 °C (30°C: about 50% of maximal activity, 90°C: optimum, recombinant enzyme) [Chen 2009]
pH stability in Archaeoglobus fulgidus: 5 (60°C, activity after incubation for 2 h at pH 5.0 is about 20% lower compared to activity at pH 10.0) [Chen 2009]; 10 (60°C, 2 h, pH of highest stability) [Chen 2009]; 11 (60°C, activity after incubation for 2 h at pH 5.0 is about 30% lower compared to activity at pH 10.0) [Chen 2009]
Thermal stability in Archaeoglobus fulgidus: 80 °C (30 min, about 5% loss of activity) [Chen 2009]; 90 °C (30 min, about 95% loss of activity) [Chen 2009]
Crystal structure in Archaeoglobus fulgidus: hanging drop method, crystallographic analysis of wild-type and S136A mutant enzyme, 1.8 A resolution data [Chen 2009]

Protein in Neurospora crassa: studied in [Kundu 1987]
Substrates and products in Neurospora crassa: the enzyme prefers triglycerides with C16-fatty acyl chains and C18-fatty acyl chains, it cleaves only the primary groups of triglycerides, marked preference for substrates containing endogenously occuring fatty acids [Kundu 1987]; trilinolein + H2O -> linolic acid + ? [Kundu 1987]; trioleoylglycerol + H2O -> oleic acid + ? [Kundu 1987]; tripalmitin + H2O -> palmitic acid + ? [Kundu 1987]; tristearin + H2O -> stearic acid + ? [Kundu 1987]
Metals and ions in Neurospora crassa: Ca2+ (stimulates hydrolysis of triolein) [Kundu 1987]
Inhibitors (-) in Neurospora crassa: trinitrobenzene sulfonic acid [Kundu 1987]
Localisation in Neurospora crassa: extracellular [Kundu 1987]
Source tissue in Neurospora crassa: conidium [Kundu 1987]
Subunits in Neurospora crassa: dimer (2 * 27000, SDS-PAGE) [Kundu 1987]
Molecular weight in Neurospora crassa: 27000 Da (2 * 27000, SDS-PAGE) [Kundu 1987]; 54000 Da (gel filtration) [Kundu 1987]
pH optimum in Neurospora crassa: 7 [Kundu 1987]
Temperature optimum in Neurospora crassa: 30 °C [Kundu 1987]
Temperature range in Neurospora crassa: 30-45 °C (30°C: optimum, 45°C: 60% of maximal activity) [Kundu 1987]

Protein in Candida parapsilosis: lip2 (Q8NIN8) (2 orfs: CpLIP1 and CpLIP2) [Neugnot 2002]
Substrates and products in Candida parapsilosis: the enzyme preferentially performs transfer reactions such as alcoholysis in presence of suitable nucleophiles other than water, and catalyzes the hydrolysis of water insoluble medium-chain triacylglyceride substrates [Neugnot 2002]
Specific activity in Candida parapsilosis: 80 µmol/min/mg (purified recombinant Lip2) [Neugnot 2002]
Post-translational modification in Candida parapsilosis: glycoprotein (Lip2: 2 potential N-glycosylation sites at positions 180 and 231, Lip1: 5 potential N-glycosylation sites at positions 92, 180, 231, 261, and 410) [Neugnot 2002]
Subunits in Candida parapsilosis: x * 48900, Lip1, sequence calculation, x * 49100-54000, Lip2, sequence calculation and SDS-PAGE [Neugnot 2002]
Molecular weight in Candida parapsilosis: 48900 Da (x * 48900, Lip1, sequence calculation, x * 49100-54000, Lip2, sequence calculation and SDS-PAGE) [Neugnot 2002]
pH optimum in Candida parapsilosis: 6.5 (plate and in vitro assay at) [Neugnot 2002]
Temperature optimum in Candida parapsilosis: 28 °C (plate assay at) [Neugnot 2002]; 50 °C (in vitro assay at) [Neugnot 2002]
pI in Candida parapsilosis: 4.2 (Lip1, calculated) [Neugnot 2002]; 5.5 (Lip2, calculated) [Neugnot 2002]
Cloning in Candida parapsilosis: 2 orfs: CpLIP1 and CpLIP2, DNA and amino acid sequences determination and analysis, expression in Saccharomyces cerevisiae of both forms as C-terminally His-tagged proteins, only CpLIP2 encodes for an active enzyme [Neugnot 2002]
Purification in Candida parapsilosis: recombinant His-tagged Lip2 from Saccharomyces cerevisiae, 85fold [Neugnot 2002]
Names used in Candida parapsilosis: acyltransferase [Neugnot 2002]; LIP [Neugnot 2002]; lipase [Neugnot 2002]

Protein in Rhizopus homothallicus: studied in [Diaz 2007]
Substrates and products in Rhizopus homothallicus: trioctanoin + H2O -> dioctanoin + octanoate [Diaz 2007]
Activators (+) in Rhizopus homothallicus: taurodeoxycholate (1.92fold activation, pH 7.5, 25°C) [Diaz 2007]; Triton X-100 (interacts with SSF and SmF lipases increasing their activity 1.7fold, pH 7.5, 25°C) [Diaz 2007]; Tween 80 (1.25fold activation, pH 7.5, 25°C) [Diaz 2007]
Inhibitors (-) in Rhizopus homothallicus: diethyl 4-nitrophenyl phosphate (i.e. E600, 80% and 60% inhibition of SSF lipase and SmF lipase, respectively, pH 7.5, 25°C) [Diaz 2007]
Specific activity in Rhizopus homothallicus: 8600 µmol/min/mg (SmF lipase) [Diaz 2007]; 10700 µmol/min/mg (SSF lipase) [Diaz 2007]
Source tissue in Rhizopus homothallicus: solid and submerged state fermentation methods [Diaz 2007]
Molecular weight in Rhizopus homothallicus: 29500 Da (SSF and SmF lipases, gel filtration) [Diaz 2007]
pH optimum in Rhizopus homothallicus: 8 (assay at) [Diaz 2007]
Temperature optimum in Rhizopus homothallicus: 37 °C (assay at) [Diaz 2007]
Purification in Rhizopus homothallicus: SSF and SmF lipases by hydrophobic interaction chromatography and gel filtration [Diaz 2007]
Names used in Rhizopus homothallicus: lipase [Diaz 2007]; SmF lipase [Diaz 2007]; SSF lipase [Diaz 2007]

Protein in Malbranchea cinnamomea: A0A0F7KL65 [Tong 2016]
Substrates and products in Malbranchea cinnamomea: 4-nitrophenyl butanoate + H2O -> 4-nitrophenol + butanoate (20% of the activity with -nitrophenyl myristate) [Tong 2016]; 4-nitrophenyl decanoate + H2O -> 4-nitrophenol + decanoate (81% of the activity with -nitrophenyl myristate) [Tong 2016]; 4-nitrophenyl myristate + H2O -> 4-nitrophenol + myristate [Tong 2016]; 4-nitrophenyl palmitate + H2O -> 4-nitrophenol + palmitate (54% of the activity with -nitrophenyl myristate) [Tong 2016]; glyceryl trioleate + H2O -> glycerol 1,2-dioleate + oleate [Tong 2016]; enzyme is active toward 4-nitrophenyl esters of various carbon chain lengths with peak activity on long-chain fatty acid (C14). It displays high sn-1,3-regioselectivity on hydrolyzing triolein [Tong 2016]; oleate + methanol -> oleic acid methyl ester [Tong 2016]
Inhibitors (-) in Malbranchea cinnamomea: not inhibitory: Na+, K+, Ca2+, Mg2+, Cu2+, Co2+, Fe2+ at 1 mM [Tong 2016]; Zn2+ (1 mM, 40% residual activity) [Tong 2016]
pH optimum in Malbranchea cinnamomea: 9 [Tong 2016]
Temperature optimum in Malbranchea cinnamomea: 45 °C [Tong 2016]
Thermal stability in Malbranchea cinnamomea: 50 °C (24 h, more than 93% residual activity) [Tong 2016]
Organic solvents in Malbranchea cinnamomea: Methanol (not inhibitory at 10% v/v. At 20% v/v, not inhibitory up to 30°C and 57% residual activity at 40°C) [Tong 2016]
Cloning in Malbranchea cinnamomea: expression in Pichia pastoris [Tong 2016]
Names used in Malbranchea cinnamomea: LipA [Tong 2016]

References:
[Kundu 1987] Kundu, M.; Basu, J.; Guchhait, M.; Chakrabarti, P. Isolation and characterization of an extracellular lipase from the conidia of Neurospora crassa (1987), J. Gen. Microbiol., 133, 149-153.
[Jไger 1995] Jไger, K.E.; Steinbuechel, A.; Jendrossek, D. Substrate specificities of bacterial polyhydroxyalkanoate depolymerases and lipases: bacterial lipases hydolyze poly(omega-hydroxyalkanoates) (1995), Appl. Environ. Microbiol., 61, 3113-3118.
[Kapranchikov 2004] Kapranchikov, V.S.; Zherebtsov, N.A.; Popova, T.N. Purification and characterization of lipase from wheat (Triticum aestivum L.) germ (2004), Appl. Biochem. Microbiol., 40, 84-88.
[Kim 2002] Kim, H.K.; Choi, H.J.; Kim, M.H.; Sohn, C.B.; Oh, T.K. Expression and characterization of Ca2+-independent lipase from Bacillus pumilus B26 (2002), Biochim. Biophys. Acta, 1583, 205-212.
[Sharma 2001] Sharma, R.; Chisti, Y.; Banerjee, U.C. Production, purification, characterization, and applications of lipases (2001), Biotechnol. Adv., 19, 627-662.
[Maruyama 2003] Maruyama, T.; Nakajima, M.; Kondo, H.; Kawasaki, K.; Seki, M.; Goto, M. Can lipases hydrolyze a peptide bond? (2003), Enzyme Microb. Technol., 32, 655-657.
[Neugnot 2002] Neugnot, V.; Moulin, G.; Dubreucq, E.; Bigey, F. The lipase/acyltransferase from Candida parapsilosis. Molecular cloning and characterization of purified recombinant enzymes (2002), Eur. J. Biochem., 269, 1734-1745.
[Kaieda 2004] Kaieda, M.; Nagayoshi, M.; Hama, S.; Kondo, A.; Fukuda, H. Enantioselective transesterification using immobilized Aspergillus oryzae overexpressing lipase (2004), Appl. Microbiol. Biotechnol., 65, 301-305.
[Poulsen 2005] Poulsen, K.R.; Snabe, T.; Petersen, E.I.; Fojan, P.; Neves-Petersen, M.T.; Wimmer, R.; Petersen, S.B. Quantization of pH: evidence for acidic activity of triglyceride lipases (2005), Biochemistry, 44, 11574-11580.
[Ben Bacha 2005] Ben Bacha, A.; Gargouri, Y.; Ben Ali, Y.; Miled, N.; Reinbolt, J.; Mejdoub, H. Purification and biochemical characterization of ostrich pancreatic lipase (2005), Enzyme Microb. Technol., 37, 309-317.
[Diaz 2007] Diaz, J.C.; Cordova, J.; Baratti, J.; Carriere, F.; Abousalham, A. Effect of nonionic surfactants on Rhizopus homothallicus lipase activity: a comparative kinetic study (2007), Mol. Biotechnol., 35, 205-214.
[Petersen 2006] Petersen, M.; Daniel, R. Purification and characterization of an extracellular lipase from Clostridium tetanomorphum (2006), World J. Microbiol. Biotechnol., 22, 431-435.
[Xia 2009] Xia, X.; Wang, Y.H.; Yang, B.; Wang, X. Wheat germ lipase catalyzed kinetic resolution of secondary alcohols in non-aqueous media (2009), Biotechnol. Lett., 31, 83-87.
[Park 2008] Park, J.; Cho, S.Y.; Choi, S.J. Purification and characterization of hepatic lipase from Todarodes pacificus (2008), BMB Rep., 41, 254-258.
[Mrdakovic 2008] Mrdakovic, M.; Lazarevic, J.; Peric-Mataruga, V.; Ilijin, L.; Vlahovic, M. Partial characterization of a lipase from gypsy moth (Lymantria dispar L.) larval midgut (2008), Folia Biol. (Krakow), 56, 103-110.
[Utsugi 2009] Utsugi, A.; Kanda, A.; Hara, S. Lipase specificity in the transacylation of triacylglycerin (2009), J. Oleo Sci., 58, 123-132.
[Kammoun 2008] Kammoun, M.; Gargouri, Y.; Bezzine, S. Purification and characterization of the first reptile pancreatic lipase: the turtle (2008), Pancreas, 36, 302-308.
[Bou Ali 2011] Bou Ali, M.; Ben Ali, Y.; Karray, A.; Fendri, A.; Gargouri, Y. Purification and characterization of the first recombinant bird pancreatic lipase expressed in Pichia pastoris: the turkey (2011), Lipids Health Dis., 10, 24.
[Chen 2009] Chen, C.K.; Lee, G.C.; Ko, T.P.; Guo, R.T.; Huang, L.M.; Liu, H.J.; Ho, Y.F.; Shaw, J.F.; Wang, A.H. Structure of the alkalohyperthermophilic Archaeoglobus fulgidus lipase contains a unique C-terminal domain essential for long-chain substrate binding (2009), J. Mol. Biol., 390, 672-685.
[Tong 2016] Tong, X.; Busk, P.K.; Lange, L. Characterization of a new sn-1,3-regioselective triacylglycerol lipase from Malbranchea cinnamomea (2016), Biotechnol. Appl. Biochem., 63, 471-478 .